2-dehydro-3,6-dideoxy-6-sulfo-D-galactonate aldolase
Rhea reaction RHEA:86355

Enzyme classification: EC 4.1.2.67, 2-dehydro-3,6-dideoxy-6-sulfo-D-galactonate aldolase
Equation: 2-dehydro-3,6-dideoxy-6-sulfo-D-galactonate = (2S)-3-sulfolactaldehyde + pyruvate
Left side:
- 2-dehydro-3,6-dideoxy-6-sulfo-D-galactonate [2-dehydro-3,6-dideoxy-6-sulfo-D-galactonate(2−)]: CHEBI:235535; formula C6H8O8S, charge -2; SMILES O=C([O-])C(=O)C[C@@H](O)[C@H](O)CS(=O)(=O)[O-]
Right side:
- (2S)-3-sulfolactaldehyde [L-3-sulfolactaldehyde(1−)]: CHEBI:90109; formula C3H5O5S, charge -1; SMILES O=C[C@H](O)CS(=O)(=O)[O-]
- pyruvate: CHEBI:15361; formula C3H3O3, charge -1; SMILES CC(=O)C(=O)[O-]
Reaction SMILES (left to right): O=C([O-])C(=O)C[C@@H](O)[C@H](O)CS(=O)(=O)[O-]>>[H]C(=O)[C@H](O)CS(=O)(=O)[O-].CC(=O)C(=O)[O-]
Status: approved, chemically balanced.
Cross-references: MetaCyc RXN-25602; KEGG R13606

Enzymes curated in Swiss-Prot (1 proteins, 1 organisms):
- Paracoccus wurundjeri: sfcE, 2-dehydro-3,6-dideoxy-6-sulfo-D-galactonate aldolase (P0DY87; physiological direction left-to-right; experimental; PMID:40823846)

Literature: PMID:40823846
